CHRNA2
Organism: Homo sapiens
Identifier: Q15822
Protein name: Neuronal acetylcholine receptor subunit alpha-2

Regulation collected from pathway and interaction resources:
1. Signalling regulators without a cited paper, each acts on CHRNA2: SLURP1, SLURP2 [CellChatDB]

Intercellular roles and location: cell surface, extracellular, intracellular, ion channel, plasma membrane, receptor, transmembrane, transporter